Organism: Homo sapiens

Steps:

1. Defective SFTPA2 does not translocate from ER membrane to extracellular region
Failed reaction: it does not take place, and no products form. Normal inputs: SFTPA2 mutants
Takes place in: endoplasmic reticulum membrane
One function of the pulmonary collectins, surfactant proteins A1, A2, A3 and D (SFTPAs, D), is that they influence surfactant homeostasis, contributing to the physical structures of lipids in the alveoli and to the regulation of surfactant function and metabolism. They are directly secreted from alveolar type II cells into the airway to function as part of the surfactant. The mechanism of secretion is unknown. Mutations in SFTPA2 disrupt protein structure and the defective protein is retained in the ER membrane causing idiopathic pulmonary fibrosis (IPF; MIM:178500). Mutations that cause IPF are G231V and F198S (Wang et al. 2009).
Where:
  SFTPA2 mutants = any of SFTPA2 F198S, SFTPA2 G231V
References, PMID: 19100526

Participating genes (1): SFTPA2

Name of the pathway: Defective SFTPA2 causes IPF
Reactome R-HSA-5687868

Part of: Diseases associated with surfactant metabolism

One function of the pulmonary collectins, surfactant proteins A1, A2, A3 and D (SFTPAs, D), is that they influence surfactant homeostasis, contributing to the physical structures of lipids in the alveoli and to the regulation of surfactant function and metabolism. They are directly secreted from alveolar type II cells into the airway to function as part of the surfactant. The mechanism of secretion is unknown. Mutations in SFTPA2 disrupt protein structure and the defective protein is retained in the ER membrane causing idiopathic pulmonary fibrosis (IPF; MIM:178500). IPF is one of a family of idiopathic pneumonias sharing clinical features of shortness of breath, formation of scar tissue and varying degrees of inflammation and/or fibrosis on lung biopsy. IPF is typically progressive, leading to death from respiratory failure within 2-5 years of diagnosis in the majority of instances (Meltzer & Noble 2008, Noble & Barkauskas 2012).
References, PMID: 18366757, 22850886